Ptgs1 (MGI:MGI:97797)
Organism: Mus musculus
Type: Gene Ontology causal activity model

Annotated activities:
- Ptgs1 acts causally upstream of or within prostaglandin biosynthetic process [PMID 12093889]
- Ptgs1 acts causally upstream of or within regulation of blood pressure [PMID 12093889]
- Ptgs1 acts causally upstream of or within regulation of cell population proliferation (occurs in intestine) [PMID 10987272]
- Ptgs1 acts causally upstream of or within prostaglandin metabolic process (occurs in intestine) [PMID 10987272]
Other statements:
- Ptgs1 (located in cytoplasm (part of amacrine cell; part of retina)) [PMID 12355421]
- Ptgs1 (located in cytoplasm (part of ductus deferens; part of epidermal cell)) [PMID 12021206]
- Ptgs1 (located in cytoplasm (part of microglial cell; part of retina)) [PMID 12355421]
- Ptgs1 (located in cytoplasm (part of retina horizontal cell; part of retina)) [PMID 12355421]
- Ptgs1 (located in cytoplasm (part of retina; part of astrocyte)) [PMID 12355421]
- Ptgs1 (located in cytoplasm (part of retina; part of eye photoreceptor cell)) [PMID 12355421]
- Ptgs1 (located in cytoplasm (part of retinal ganglion cell; part of retina)) [PMID 12355421]
- Ptgs1 (located in cytoplasm) [PMID 12355421]
- Ptgs1 (located in not nucleus (part of epidermal cell (part of ductus deferens))) [PMID 12021206]
- Ptgs1 (located in photoreceptor outer segment (part of retina; part of eye photoreceptor cell)) [PMID 12355421]